Organism: Homo sapiens
Source: UniProt tissue, tissue

Members (8):
1. MAGEA1, MAGEA12, MAGEA2B, MAGEA3, MAGEA4, MAGEA5P, MAGEA6, MAGEA9B

Category: Normal tissues except for testes